RNF39 (ring finger protein 39)
Homo sapiens, UbiBrowser, known E3 ligase substrates

E3 family: RING

Substrates (1):
- DDX3X (DEAD-box helicase 3 X-linked): Here, we show that the E3 ubiquitin ligase RNF39 inhibits RLR pathways through mediating K48-linked ubiquitination and proteasomal degradation of DDX3X; PMID 33674311
